RHEA:82803: an alpha-D-GalNAc-(1->3)-[alpha-L-Fuc-(1->2)]-beta-D-Gal-(1->4)-beta-D-GlcNAc derivative + H2O = an alpha-L-Fuc-(1->2)-beta-D-Gal-(1->4)-beta-D-GlcNAc derivative + N-acetyl-D-galactosamine

Participants:
- an alpha-D-GalNAc-(1->3)-[alpha-L-Fuc-(1->2)]-beta-D-Gal-(1->4)-beta-D-GlcNAc derivative [α-D-GalNAc-(1→3)-[α-L-Fuc-(1→2)]-β-D-Gal-(1→4)-β-D-GlcNAc]: CHEBI:232506; formula C28H47N2O20R, charge 0; SMILES *O[C@@H]1O[C@H](CO)[C@@H](O[C@@H]2O[C@H](CO)[C@H](O)[C@H](O[C@H]3O[C@H](CO)[C@H](O)[C@H](O)[C@H]3NC(C)=O)[C@H]2O[C@@H]2O[C@@H](C)[C@@H](O)[C@@H](O)[C@@H]2O)[C@H](O)[C@H]1NC(C)=O
- H2O [water]: CHEBI:15377; formula H2O, charge 0; SMILES O
- an alpha-L-Fuc-(1->2)-beta-D-Gal-(1->4)-beta-D-GlcNAc derivative [α-L-fucosyl-(1→2)-β-D-galactosyl-(1→4)-N-acetyl-β-D-glucosaminide]: CHEBI:133510; formula C20H34NO15R, charge 0; SMILES *O[C@@H]1O[C@H](CO)[C@@H](O[C@@H]2O[C@H](CO)[C@H](O)[C@H](O)[C@H]2O[C@@H]2O[C@@H](C)[C@@H](O)[C@@H](O)[C@@H]2O)[C@H](O)[C@H]1NC(C)=O
- N-acetyl-D-galactosamine: CHEBI:28037; formula C8H15NO6, charge 0; SMILES CC(=O)N[C@H]1C(O)O[C@H](CO)[C@H](O)[C@@H]1O
Reaction SMILES (left to right): *O[C@@H]1O[C@H](CO)[C@@H](O[C@@H]2O[C@H](CO)[C@H](O)[C@H](O[C@H]3O[C@H](CO)[C@H](O)[C@H](O)[C@H]3NC(C)=O)[C@H]2O[C@@H]2O[C@@H](C)[C@@H](O)[C@@H](O)[C@@H]2O)[C@H](O)[C@H]1NC(C)=O.[H]O[H]>>*O[C@@H]1O[C@H](CO)[C@@H](O[C@@H]2O[C@H](CO)[C@H](O)[C@H](O)[C@H]2O[C@@H]2O[C@@H](C)[C@@H](O)[C@@H](O)[C@@H]2O)[C@H](O)[C@H]1NC(C)=O.CC(=O)N[C@H]1C(O)O[C@H](CO)[C@H](O)[C@@H]1O
Status: approved, chemically balanced.

Literature: PMID:38684911
